Curated chemical-gene interactions, Comparative Toxicogenomics Database
Organism: Homo sapiens

Interactions in context:
- [Quercetin co-treated with kaempferol co-treated with 3-methylquercetin co-treated with ginkgolide A co-treated with ginkgolide B co-treated with ginkgolide C co-treated with the compound co-treated with bilobalide] affects the activity of CYP1A1 protein (PMID 21329749)
- [Quercetin co-treated with kaempferol co-treated with 3-methylquercetin co-treated with ginkgolide A co-treated with ginkgolide B co-treated with ginkgolide C co-treated with the compound co-treated with bilobalide] inhibits the reaction [Benzo(a)pyrene results in increased activity of CYP1A1 protein] (PMID 21329749)
- [Quercetin co-treated with kaempferol co-treated with 3-methylquercetin co-treated with ginkgolide A co-treated with ginkgolide B co-treated with ginkgolide C co-treated with the compound co-treated with bilobalide] inhibits the reaction [Tetrachlorodibenzodioxin results in increased activity of CYP1A1 protein] (PMID 21329749)

Compound: ginkgolide J (MeSH C075228)
